Organism: Staphylococcus aureus (strain Newman)

Member: Processive diacylglycerol beta-glucosyltransferase, gene ugtP (NWMN_0887), UniProt A6QFM7, EC 2.4.1.315
  a 1,2-diacyl-3-O-(beta-D-glucopyranosyl)-sn-glycerol + UDP-alpha-D-glucose = a 1,2-diacyl-3-O-(beta-D-Glc-(1->6)-beta-D-Glc)-sn-glycerol + UDP + H(+) [RHEA:39031]
  a 1,2-diacyl-sn-glycerol + UDP-alpha-D-glucose = a 1,2-diacyl-3-O-(beta-D-glucopyranosyl)-sn-glycerol + UDP + H(+) [RHEA:17285]
  Location: Cell membrane
  Function: Processive glucosyltransferase involved in the biosynthesis of both the bilayer- and non-bilayer-forming membrane glucolipids. Is able to successively transfer two glucosyl residues to diacylglycerol (DAG), thereby catalyzing the formation of beta-monoglucosyl-DAG (3-O-(beta-D-glucopyranosyl)-1,2-diacyl-sn-glycerol) and beta-diglucosyl-DAG (3-O-(beta-D-glucopyranosyl-beta-(1->6)-D-glucopyranosyl)-1,2-diacyl-sn-glycerol). Beta-diglucosyl-DAG is the predominant glycolipid found in Bacillales and is also used as a membrane anchor for lipoteichoic acid (LTA).
  Evidence for the pathway: by sequence model

Pathway: diglucosyl-diacylglycerol biosynthesis (glycolipid metabolism) in Staphylococcus aureus (strain Newman).
